Protein lipoylation via endogenous pathway in Prochlorothrix hollandica

Class: Protein modification

Sub-pathway: protein N(6)-(lipoyl)lysine from octanoyl-[acyl-carrier-protein]
Step 1 of 2: Octanoyltransferase, gene lipB, UniProt Q51854, EC 2.3.1.181
  octanoyl-[ACP] + L-lysyl-[protein] = N(6)-octanoyl-L-lysyl-[protein] + holo-[ACP] + H(+) [RHEA:17665]
  Location: Cytoplasm
